Reaction: 2 Fe(II)-[cytochrome c] (MNXM1090057) + sulfate (MNXM58) = 2 Fe(III)-[cytochrome c] (MNXM1090881) + sulfite (MNXM726339) + H2O (WATER)
Not balanced or not checked.
Compounds:
- Fe(II)-[cytochrome c] (MNXM1090057; rheaG:10350)
- sulfate (MNXM58; chebi:16189), O4S, charge -2, SMILES O=S(=O)([O-])[O-]
- Fe(III)-[cytochrome c] (MNXM1090881; rheaG:14399)
- sulfite (MNXM726339; chebi:17359), O3S, charge -2, SMILES O=S([O-])[O-]
- H2O (WATER; mnx:WATER), H2O, charge 0, SMILES [H]O[H]

The same reaction in each source database:
- Rhea: 2 Fe(III)-[cytochrome c] + sulfite + H2O = 2 Fe(II)-[cytochrome c] + sulfate + 2 H(+)

Names: sulfite dehydrogenase (cytochrome)
EC numbers: 1.8.2.1 (sulfite dehydrogenase (cytochrome))
Source identifiers: Rhea 14281
MetaNetX MNXR165657
